Compound: 10-Hydroxydihydrosanguinarine
KEGG compound C05247

Properties:
* Formula: C20H15NO5
* Exact mass: 349.0950
* Mol weight: 349.34

Reactions:
* Dihydrosanguinarine + [Reduced NADPH---hemoprotein reductase] + Oxygen <=> 10-Hydroxydihydrosanguinarine + [Oxidized NADPH---hemoprotein reductase] + H2O (R04702, EC 1.14.14.100)
* S-Adenosyl-L-methionine + 10-Hydroxydihydrosanguinarine <=> S-Adenosyl-L-homocysteine + Dihydrochelirubine + H+ (R04707, EC 2.1.1.119)

Pathways:
* Isoquinoline alkaloid biosynthesis (map00950)
* Metabolic pathways (map01100)
* Biosynthesis of secondary metabolites (map01110)

Classification:
* Phytochemical compounds > Alkaloids > Alkaloids derived from tyrosine > Isoquinoline alkaloids

Cross-references:
* PubChem: 7637
* ChEBI: 15878
* NIKKAJI: J2.187.611I
